A KEGG ortholog group

## Diseases
X-linked syndromic intellectual developmental disorder (H00658)

## Functional classification
KEGG Orthology (KO) > Brite Hierarchies > Protein families: genetic information processing > Membrane trafficking
Enzymes > 2. Transferases > 2.3  Acyltransferases > 2.3.1  Transferring groups other than aminoacyl groups > 2.3.1.225  protein S-acyltransferase
Membrane trafficking > Exocytosis > Small GTPases and associated proteins > Other small GTPases and associated proteins

The ortholog described above: palmitoyltransferase ZDHHC9
KEGG ortholog K25778
Symbol: ZDHHC9
EC: 2.3.1.225

## Genes in model organisms
Homo sapiens (human): ZDHHC9
Mus musculus (house mouse): Zdhhc9
Rattus norvegicus (rat): Zdhhc9
Danio rerio (zebrafish): zdhhc9

## Cross-references
GO: 0019706
TC: 8.A.114.1.5

## References
Swarthout JT et al. DHHC9 and GCP16 constitute a human protein fatty acyltransferase with specificity for H- and N-Ras. J Biol Chem 280:31141-8 (2005) doi:10.1074/jbc.M504113200
